Equation: 1-aminocyclopropane-1-carboxylate + L-ascorbate + O2 = ethene + L-dehydroascorbate + hydrogen cyanide + CO2 + 2 H2O
Left side:
- 1-aminocyclopropane-1-carboxylate [1-aminocyclopropanecarboxylic acid zwitterion]: CHEBI:58360; formula C4H7NO2, charge 0; SMILES [NH3+]C1(C(=O)[O-])CC1
- L-ascorbate: CHEBI:38290; formula C6H7O6, charge -1; SMILES O=C1O[C@H]([C@@H](O)CO)C([O-])=C1O
- O2 [dioxygen]: CHEBI:15379; formula O2, charge 0; SMILES O=O
Right side:
- ethene: CHEBI:18153; formula C2H4, charge 0; SMILES C=C
- L-dehydroascorbate: CHEBI:58539; formula C6H5O6, charge -1; SMILES O=C1O[C-]([C@@H](O)CO)C(=O)C1=O
- hydrogen cyanide: CHEBI:18407; formula CHN, charge 0; SMILES C#N
- CO2 [carbon dioxide]: CHEBI:16526; formula CO2, charge 0; SMILES O=C=O
- 2 x H2O [water]: CHEBI:15377; formula H2O, charge 0; SMILES O
Reaction SMILES (left to right): [NH3+]C1(C(=O)[O-])CC1.[H][C@]1([C@@H](O)CO)OC(=O)C(O)=C1[O-].O=O>>C=C.O=C1O[C-]([C@@H](O)CO)C(=O)C1=O.C#N.O=C=O.[H]O[H].[H]O[H]
Status: approved, chemically balanced.

Enzymes curated in Swiss-Prot (31 proteins, 20 organisms):
- Actinidia deliciosa (Kiwi): ACO (P31237)
- Arabidopsis thaliana (Mouse-ear cress): At1g12010 (O65378; physiological direction left-to-right; curator inference; PMID:19513806); ACO4 (Q06588); At1g77330 (Q0WPW4); ACO2 (Q41931); ACO1 (Q9ZUN4)
- Brassica juncea (Indian mustard) (Sinapis juncea): ACO (Q09052)
- Cucumis melo (Muskmelon): ACO3 (P54847); ACO1 (Q04644)
- Dendrobium crumenatum (Tropical pigeon orchid): ACO (Q9ZQZ1)
- Dianthus caryophyllus (Carnation) (Clove pink): ACO (P31528)
- Dictyostelium discoideum (Social amoeba): aco (Q76NT9)
- Dictyostelium mucoroides (Slime mold): aco (A6BM06)
- Diospyros kaki (Kaki persimmon) (Diospyros chinensis): DK-ACO1 (Q8S932)
- Doritaenopsis sp. (Moth orchid): ACO1 (P31238); ACO2 (Q39705)
- Malus domestica (Apple) (Pyrus malus): ACO2 (O48882); (Q00985)
- Musa acuminata (Banana) (Musa cavendishii): MAO1B (Q9FR99)
- Nicotiana tabacum (Common tobacco): ACO (Q43792)
- Oryza sativa subsp. indica (Rice): ACO1 (A2Z1W9)
- Oryza sativa subsp. japonica (Rice): ACO1 (Q0J1C1)
- Persea americana (Avocado): ACO (P19464)
- Petunia hybrida (Petunia): ACO1 (Q08506); ACO3 (Q08507); ACO4 (Q08508)
- Pisum sativum (Garden pea) (Lathyrus oleraceus): ACO (P31239)
- Prunus mume (Japanese apricot) (Armeniaca mume): ACO1 (Q9MB94)
- Solanum lycopersicum (Tomato) (Lycopersicon esculentum): ACO1 (P05116); ACO2 (P07920); ACO4 (P24157)

Literature: PMID:11361015, PMID:12422245

Enzyme classification: EC 1.14.17.4, aminocyclopropanecarboxylate oxidase
Gene Ontology function: GO:0009815 1-aminocyclopropane-1-carboxylate oxidase activity
Cross-references: MetaCyc ETHYL-RXN; KEGG R07214
Rhea entry RHEA:23640.
